EC 3.1.3.36: phosphoinositide 5-phosphatase (BRENDA) (part 2 of 4)

Buettner, R.; Ottinger, I.; Gerhardt-Salbert, C.; Wrede, C.E.; Schoelmerich, J.; Bollheimer, L.C. Antisense oligonucleotides against the lipid phosphatase SHIP2 improve muscle insulin sensitivity in a dietary rat model of the metabolic syndrome (2007), Am. J. Physiol. Endocrinol. Metab., 292, E1871-E1878.
Organisms: Rattus norvegicus
Variants: whole body insulin sensitivity is examined in vivo by insulin tolerance tests before and after the intraperitoneal application of an SHIP2-antisense oligonucleotide. Treatment with a SHIP2-antisense oligonucleotide can rapidly improve muscle insulin sensitivity in dietary insulin resistance
Application: medicine (a SHIP2-antisense oligonucleotide therapy can improve the decrease in insulin-induced glucose disposal observed after high-fat feeding. This effect can be retraced on a molecular level by an improvement in insulin-induced Akt phosphorylation)
Names used: lipid phosphatase SHIP2

Vinciguerra, M.; Foti, M. PTEN and SHIP2 phosphoinositide phosphatases as negative regulators of insulin signalling (2006), Arch. Physiol. Biochem., 112, 89-104.
Organisms: Chlorocebus aethiops, Cricetulus griseus, Mus musculus
Substrates and products: D-myo-phosphatidylinositol 3,4,5-trisphosphate -> D-myo-phosphatidylinositol 3,4-bisphosphate + phosphate [Cricetulus griseus, Mus musculus, Chlorocebus aethiops]
Source tissue: adipocyte [Mus musculus]; CHO cell [Cricetulus griseus]; COS-7 cell [Chlorocebus aethiops]; liver [Mus musculus]; lymphocyte [Mus musculus]; myotube [Mus musculus]
Variants: direct interaction of SHIP2 with insulin receptor and filamin are evidenced in COS-7 cells [Chlorocebus aethiops]; in CHO cells, SHIP2 is found to form a complex with Cbl and Cbl-associated protein (CAP), two proteins potentially involved in insulin-induced glucose uptake [Cricetulus griseus]; liver-specific overexpresion of wild-type SHIP2 or a dominant-negative mutant in mice by adenoviral vector injection leads to inhibition of insulin-induced Akt activation, glucose metabolism and hepatic gene expression using wild-type SHIP2 while the dominant negative mutant fails to do so [Mus musculus]; overexpression of SHIP2 in L6 myotubes and B lymphocytes results in inhibition of both Akt-dependent and ERK1/2-dependent pathways stimulated by insulin. Expression of a dominant negative SHIP2 mutant in 3T3-L1 adipocytes results in inactivation of insulin signaling through the PI-3 kinase/Akt pathway. However, when SHIP2 is knocked down by RNA silencing in 3T3-L1 adipocytes, no effects are observed, suggesting that loss of SHIP2 function has no impact on insulin singnaling in 3T3-L1 adipocytes [Mus musculus]; SHIP2 knock out mice (deletion of the first 18 exons of the SHIP2 gene) exhibit enhanced PtdIns 3-kinase-dependent signalling, alteration in lipid metabolism and energy expenditure. SHIP2 knock-out mice fed with a high-fat diet are resistant to weight gain and do not become hyperglycemic or insulin resistant [Mus musculus]
Cloning: overexpression of SHIP2 in 3T3-L1 adipocytes, B lymphocytes and L6 myotubes [Mus musculus]; overexpression of SHIP2 in CHO cells [Cricetulus griseus]; overexpression of SHIP2 in COS-7 cells [Chlorocebus aethiops]
Application: medicine (SHIP2 plays an important role in insulin-dependent signaling pathways controlling glucose and lipid, metabolsim in vivo. A fine tuning of SHIP2 expression/activation in target organs is likely to be beneficial to correct metabolic dysfunctions in pathological conditions such as insulin resistance diabetes melitus and obesity) [Mus musculus]
Names used: SHIP2 [Cricetulus griseus, Mus musculus, Chlorocebus aethiops]

Batty, I.H.; van der Kaay, J.; Gray, A.; Telfer, J.F.; Dixon, M.J.; Downes, C.P. The control of phosphatidylinositol 3,4-bisphosphate concentrations by activation of the Src homology 2 domain containing inositol polyphosphate 5-phosphatase 2, SHIP2 (2007), Biochem. J., 407, 255-266.
Organisms: Homo sapiens, Mus musculus
Protein: Inpp5e (Q9JII1) [Mus musculus]
Substrates and products: 1-phosphatidyl-1D-myo-inositol 3,4,5-trisphosphate + H2O -> 1-phosphatidyl-1D-myo-inositol 3,4-bisphosphate + phosphate [Homo sapiens]; 1D-myo-inositol 1,3,4,5-tetrakisphosphate + H2O -> 1D-myo-inositol 1,3,4-trisphosphate + phosphate [Homo sapiens]; D-myo-phosphatidylinositol 3,4,5-trisphosphate -> D-myo-phosphatidylinositol 3,4-bisphosphate + phosphate [Mus musculus]; D-myo-phosphatidylinositol 3,5-bisphosphate -> D-myo-phosphatidylinositol 3-phosphate [Mus musculus]
Metals and ions: Mg2+ [Homo sapiens, Mus musculus]
Activators (+): potassium bisperoxo (1,10-phenanthroline) oxovanadate (V) (protein phosphatase inhibitor bpV(phen), a cell permeable derivative, enhances the activity of PtdIns3P3 5-phosphatase, particularly SHIP2) [Homo sapiens]; Sodium vanadate (protein phosphatase inhibitor enhances the activity of PtdIns3P3 5-phosphatase, particularly SHIP2) [Homo sapiens]
Localisation: cytoplasm [Mus musculus]; cytosol (SHIP2 is predominately cytosolic but translocates to the cell periphery in response to bpV(phen)) [Homo sapiens]; perinuclear space [Mus musculus]
Source tissue: 1321-N1 cell [Homo sapiens]; adipocyte (72-5ptase is expressed in differentiated 3T3-L1 adipocytes) [Mus musculus]; astrocytoma cell line [Homo sapiens]; HeLa cell [Homo sapiens]
Post-translational modification: phosphoprotein (phosphorylation site: NPXY motif C-terminal to the active site and tyrosine residue 1162 which is also located toward the C-terminus. Epidermal growth factor receptor-stimulates tyrosine phosphorylation of SHIP2 which correlates with increased SHIP2 5-phosphatase activity. This effect is demonstrated in HeLa cells) [Homo sapiens]
Variants: D480N (catalytically inactive 75-5ptase) [Mus musculus]; in the absence of insulin stimulation and phosphatidylinositol 3,4,5-triphosphate generation, wild type, but not catalytically inactive D480N mutant, promotes GLUT4 translocation and insertion into the plasma membrane but not glucose uptake [Mus musculus]
pH optimum: 7.4 (assay at) [Homo sapiens]; 7.5 (assay at) [Mus musculus]
Temperature optimum: 37 °C (assay at) [Homo sapiens]
Cloning: 72-5ptase is expressed as a hemagglutinin (HA) tagged fusion protein in 3T3-L1 cells. Overexpression in adipocytes generates phosphatidylinositol 3-phosphate at the plasma membrane of unstimulated 3T3-L1 adipocytes (conditions under which phosphatidylinositol 3,4,5-triphosphate is not synthesized) [Mus musculus]
Names used: 72-5ptase [Mus musculus]; inositol polyphosphate 5-phosphatase [Mus musculus]; inositol polyphosphate 5-phosphatase 2 [Homo sapiens]; PtdInsP3 5-phosphatase [Homo sapiens]; SHIP2 [Homo sapiens]; Src homology 2 domain containing inositol polyphosphate 5-phosphatase 2 [Homo sapiens]

Andersen, J.F.; Ribeiro, J.M. A secreted salivary inositol polyphosphate 5-phosphatase from a blood-feeding insect: allosteric activation by soluble phosphoinositides and phosphatidylserine (2006), Biochemistry, 45, 5450-5457.
Organisms: Rhodnius prolixus
Substrates and products: 1D-myo-inositol 1,4,5-trisphosphate + H2O -> 1D-myo-inositol 1,4-bisphosphate + phosphate; D-myo-phosphatidylinositol 3,4,5-trisphosphate -> D-myo-phosphatidylinositol 3,4-bisphosphate + phosphate; D-myo-phosphatidylinositol 4,5-bisphosphate -> D-myo-phosphatidylinositol 4-phosphate + phosphate (D-myo-phosphatidylinositol 4,5-bisphosphate is a much better substrate than D-myo-phosphatidylinositol 3,4,5-trisphosphate)
Metals and ions: Mg2+
Activators (+): 1,2-dioctanoylphosphatidylinositol 4-phosphate (hydrolysis of D-myo-phosphatidylinositol 4,5-bisphosphate and D-myo-phosphatidylinositol 3,4,5-trisphosphate is stimulated up to 100fold); dioctanoylphosphatidylserine
Inhibitors (-): Ca2+ (enzyme is inactive in the presence of 1 mM Ca2+)
KM: with soluble diC8 D-myo-phosphatidylinositol 4,5-bisphosphate as a substrate, sigmoidal kinetics are observed, suggesting the presence of allosteric activation sites; 0.421 mM for 1D-myo-inositol 1,4,5-trisphosphate
Source tissue: saliva
Molecular weight: 36500 Da (deduced from cDNA)
pH optimum: 7.4 (assay at)
Temperature optimum: 30 °C (assay at)
Cloning: IPPRp is cloned into the pET17b expression vector and moved into Escherichia coli strain BL21(DE3)pLys S for protein production
Purification: purification by gel filtration chromatography on Sephacryl S-100 followed by cation exchange chromatography on SP-Sepharose
Names used: inositol polyphosphate 5-phosphatase; IPPRp

Vaillancourt, M.; Levasseur, S.; Tremblay, M.L.; Marois, L.; Rollet-Labelle, E.; Naccache, P.H. The Src homology 2-containing inositol 5-phosphatase 1 (SHIP1) is involved in CD32a signaling in human neutrophils (2006), Cell. Signal., 18, 2022-2032.
Organisms: Homo sapiens
Inhibitors (-): 4-amino-5-(4-chlorophenyl)-7(t-butyl)pyrazolo(3,4-d)pyrimidine (inhibits translocation of SHIP1 to the plasma membrane and tyrsine phosphorylation)
Localisation: plasma membrane (CD32a cross-linking induces translocation to the plasma membrane)
Source tissue: neutrophil
Post-translational modification: phosphoprotein (tyrosine phosphorylation is induced by CD32a cross-linking)
Names used: SHIP1; Src homology 2-containing inositol 5-phosphatase 1

Vandeput, F.; Backers, K.; Villeret, V.; Pesesse, X.; Erneux, C. The influence of anionic lipids on SHIP2 phosphatidylinositol 3,4,5-trisphosphate 5-phosphatase activity (2006), Cell. Signal., 18, 2193-2199.
Organisms: Homo sapiens
Substrates and products: 1D-myo-inositol 1,3,4,5-tetrasphosphate + H2O -> 1D-myo-inositol 1,3,4-trisphosphate + phosphate; D-myo-phosphatidylinositol 3,4,5-trisphosphate -> D-myo-phosphatidylinositol 3,4-bisphosphate + phosphate (reaction is not stimulated by phosphatidylserine); D-myo-phosphatidylinositol 3,4,5-trisphosphate -> D-myo-phosphatidylinositol 3,4-bisphosphate + phosphate (reaction is strongly stimulated by phosphatidylserine)
Metals and ions: Mg2+
Activators (+): in contrast to phosphatidylserine SH2 domain containing inositol 5-phosphatase 2 (SHIP2) no stimulation by phosphatidylserine (PtdSer); phosphatidylcholine (vesicles of phosphatidylcholine only stimulate SHIP2 activity by 2fold. This effect is specific for di-C8 and di-C16 fatty acids of D-myo-phosphatidylinositol 3,4,5-trisphosphate as substrate); phosphatidylserine (vesicles of phosphatidylserine (PtdSer) greatly stimulate SHIP2. This effect is specific for di-C8 and di-C16 fatty acids of D-myo-phosphatidylinositol 3,4,5-trisphosphate as substrate)
Source tissue: kidney; skeletal muscle
Variants: a minimal catalytic construct D421-T730 is also sensitive to stimulation by phosphatidylserine
pH optimum: 7.4 (assay at)
Temperature optimum: 37 °C (assay at)
Cloning: expressed in Escherichia coli as a GST-tagged protein
Names used: SH2 domain containing inositol 5-phosphatase 2; SHIP2; skeletal muscle and kidney enriched inositol phosphatase; SKIP

Zhang, J.; Liu, Z.; Rasschaert, J.; Blero, D.; Deneubourg, L.; Schurmans, S.; Erneux, C.; Pesesse, X. SHIP2 controls PtdIns(3,4,5)P(3) levels and PKB activity in response to oxidative stress (2007), Cell. Signal., 19, 2194-2200.
Organisms: Mus musculus
Variants: in SHIP2 deficient mouse embryonic fibroblasts (MEFs) stimulated by H2O2 at 15 min, PtdIns(3,4,5)P3 is increased as compared to +/+ cells. No significant increase in PtdIns(3,4)P2 can be detected at 15 or 120 min incubation of the cells with H2O2 (0.6 mM). PKB activity is also upregulated in SHIP2 -/- cells as compared to +/+ cells in response to H2O2
Application: molecular biology (SHIP2 lipid phosphatase activity plays an important role in the metabolism of PtdIns(3,4,5)P3 in response to H2O2)
Names used: inositol 5-phosphatase SHIP2; SHIP2

Grempler, R.; Zibrova, D.; Schoelch, C.; van Marle, A.; Rippmann, J.F.; Redemann, N. Normalization of prandial blood glucose and improvement of glucose tolerance by liver-specific inhibition of SH2 domain containing inositol phosphatase 2 (SHIP2) in diabetic KKAy mice: SHIP2 inhibition causes insulin-mimetic effects on glycogen metabolism (2007), Diabetes, 56, 2235-2241.
Organisms: Mus musculus
Variants: P687A/D691A/R692G (liver-specific expression of a dominant-negative SHIP2 mutant in hyperglycemic and hyperinsulinemic KKAy mice increases basal and insulin-stimulated Akt phosphorylation. Protein levels of glucose-6-phosphatase and phosphoenolpyruvate carboxykinase are reduced, and liver produces less glucose through gluconeogenesis. SHIP2 inhibition improves hepatic glycogen metabolism by modulating the phosphorylation states of glycogen phosphorylase and glycogen synthase, which increases hepatic glycogen content. Enhanced glucokinase and reduced pyruvate dehydrogenase kinase 4 expression, together with increased plasma triglycerides, indicate improved glycolysis. Liver-specific inhibition of SHIP2 improves glucose tolerance and markedly reduces prandial blood glucose levels in KKAy mice)
Application: medicine (inhibition of SHIP2 for the prevention and/or treatment of type 2 diabetes)
Names used: SH2 domain containing inositol phosphatase 2; SHIP2

Bertelli, D.F.; Araujo, E.P.; Cesquini, M.; Stoppa, G.R.; Gasparotto-Contessotto, M.; Toyama, M.H.; Felix, J.V.; Carvalheira, J.B.; Michelini, L.C.; Chiavegatto, S.; Boschero, A.C.; Saad, M.J.; Lopes-Cendes, I.; Velloso, L.A. Phosphoinositide-specific inositol polyphosphate 5-phosphatase IV inhibits inositide trisphosphate accumulation in hypothalamus and regulates food intake and body weight (2006), Endocrinology, 147, 5385-5399.
Organisms: Rattus norvegicus
Source tissue: hypothalamus (highly expressed in neurons of the arcuate and lateral nuclei of the hypothalamus. Treatment with a phosphorthioate-modified antisense oligonucleotide for 5ptase IV reduces the hypothalamic expression of 5ptase IV by approximately 80%)
Post-translational modification: phosphoprotein (upon intracerebroventricular treatment with insulin, 5ptase IV undergoes a time-dependent tyrosine phosphorylation. Treatment with a phosphorthioate-modified antisense oligonucleotide for 5ptase IV shows a 70% reduction of insulin induced tyrosine phosphorylation of 5ptase IV and an increase in basal accumulation of phosphorylated inositols in the hypothalamus)
Application: medicine (inhibition of hypothalamic 5ptase IV expression by this antisense approach results in reduced daily food intake and body weight loss. 5ptase IV is a powerful regulator of signaling through PI3-kinase in hypothalamus and may become an interesting target for therapeutics of obesity and related disorders)
Names used: 5ptase IV; phosphoinositide-specific inositol polyphosphate 5-phosphatase IV

Kimata, T.; Nagaki, M.; Ogiso, T.; Naiki, T.; Kato, T.; Moriwaki, H. Actin organization and hepatocyte differentiation are regulated by extracellular matrix via PI-4,5-bisphosphate in the rat (2006), Hepatology, 44, 140-151.
Organisms: Rattus norvegicus
Source tissue: hepatocyte (by cDNA microarray analysis it is shown that (PI[4,5]P2) phosphatase mRNAas are up-regulated in hepatocytes cultured on a basement membrane matrix, Engelbreth-Holm-Swarm (EHS) gel, which led to the finding that the PI(4,5)P2 levels of hepatocytes decreased on EHS gel)
Application: medicine (organization of the actin cytoskeleton via D-myo-phosphatidylinositol 4,5-bisphosphate is involved in the regulation of hepatocyte differentiation by the extracellular matrix)
Names used: (PI[4,5]P2) phosphatase; phosphatidylinositol 4,5-bisphosphate phosphatase

van Zeijl, L.; Ponsioen, B.; Giepmans, B.N.; Ariaens, A.; Postma, F.R.; Varnai, P.; Balla, T.; Divecha, N.; Jalink, K.; Moolenaar, W.H. Regulation of connexin43 gap junctional communication by phosphatidylinositol 4,5-bisphosphate (2007), J. Cell Biol., 177, 881-891.
Organisms: Homo sapiens
Substrates and products: D-myo-phosphatidylinositol 4,5-bisphosphate -> D-myo-phosphatidylinositol 4-phosphate + phosphate
Variants: using the translocatable 5-phosphatase method, it is shown that upon addition of rapamycin, which causes a rapid depletion of D-myo-phosphatidylinositol 4,5-bisphosphate, Cx43 gap junctional communication is closed
Application: molecular biology (translocatable phosphatase: method is based on the rapamycin-induced heterodimerization of FRB (fragment of mammalian target of rapamycin that binds FKB12) and FKB12 (FK506 binding protein 12). A mutant version of 5-ptase with a defective membrane targeting domain (CAAX box) is fused to FKB12 and tagged with monomeric red fluorescent protein, whereas its binding partner FRB (fused to CFP) is tethered to the plasma membrane through palmitoylation. In the absence of rapamycin, 5-ptase resides in the cytosol and leaves D-myo-phosphatidylinositol 4,5-bisphosphate levels at the plasma membrane unaltered. Upon addition of 100 nM rapamycin, FKB12 and FRB undergo heterodimerization and the 5-ptase is recruited to the plasma membrane)
Names used: 5-ptase; PIP2 5-phosphatase; type IV phosphoinositide 5-phoshatase

Williams, C.; Choudhury, R.; McKenzie, E.; Lowe, M. Targeting of the type II inositol polyphosphate 5-phosphatase INPP5B to the early secretory pathway (2007), J. Cell Sci., 120, 3941-3951.
Organisms: Homo sapiens
Protein: INPP5B (P32019)
Localisation: Golgi apparatus (subcellular localisation found in Golgi apparatus and ER-to-Golgi intermediate compartment (ERGIC). INPP5B binds to specific RAB proteins within the secretory pathway, and mutational analysis indicates that RAB binding is required for efficient Golgi targeting of INPP5B)
Variants: C910A (mutation of the C-terminal cysteine (C910A), which abolishes prenylation of INPP5B does not affect cellular targeting of INPP5B); D524A (mutation of the aspartic acid within the conserved sequence PAWCDRIL in the 5-phosphatase domain which renders INPP5B catalytically inactive, has no effect on the targeting of INPP5B to the Golgi apparatus, ERGIC or endosomes); a deletion construct containing the N-terminus and 5-phosphatase domain (amino acids 1-564) of INPP5B is cytosolic, whereas a construct comprising the region downstream of the catalytic domain, including the RHO GAP-like domain and linker region connecting this to the catalytic domain (residues 564-913), is targeted to the Golgi to the wild-type protein. Further truncations of this C-terminal region abolishes membrane targeting, suggesting that both the linker and RHO GAP-like domains are required for correct cellular targeting
Cloning: full-length human INPP5B cDNA is cloned into pEGFP-C3 with an N-terminal FLAG tag for in vivo expression. INPP5B cDNA is cloned into pGBKT7 for yeast two-hybrid experiments and pBAC2 for expression of recombinant protein in insect cells. DNA encoding the N-terminal 229 amino acids of INPP5B is cloned into pET41EK-LIC for expression of GST-tagged protein in Escherichia coli
Application: molecular biology (results suggest a role for INPP5B in retrograde ER-to-Golgi intermediate compartment (ERGIC) transport)
Names used: inositol polyphosphate 5-phosphatase; INPP5B

Onnockx, S.; De Schutter, J.; Blockmans, M.; Xie, J.; Jacobs, C.; Vanderwinden, J.M.; Erneux, C.; Pirson, I. The association between the SH2-containing inositol polyphosphate 5-Phosphatase 2 (SHIP2) and the adaptor protein APS has an impact on biochemical properties of both partners (2008), J. Cell. Physiol., 214, 260-272.
Organisms: Homo sapiens
Substrates and products: D-myo-phosphatidylinositol 3,4,5-trisphosphate -> D-myo-phosphatidylinositol 3,4-bisphosphate + phosphate
Metals and ions: Mg2+
Specific activity: the adaptor protein APS, which specifically interacts with SHIP2, increases the PtdIns(3,4,5)P3 5-phosphatase activity of SHIP2 (76.7% at 3 microM APS and by 111.3% at 6 microM APS)
Localisation: cytoplasm; membrane (upon insulin stimulation, the adaptor protein APS and SHIP2 are recruited to cell membranes as seen by immunofluorescence studies)
Variants: it is shown hat SHIP2 interacts with the adaptor protein APS in 3T3-L1 adipocytes and in transfected CHO-IR cells (Chinese hamster ovary cells stably transfected with the insulin receptor). SHIP2 negatively regulates APS insulin-induced tyrosine phosphorylation and consequently inhibits APS association with c-Cbl. Co-transfection of SHIP2 and APS in CHO-IR cells further increases the inhibitory effect of SHIP2 on Akt insulin-induced phosphorylation
pH optimum: 7.4 (assay at)
Temperature optimum: 37 °C (assay at)
Cloning: expressed as a HIS-tagged fusion protein in 3T3-L1 adipocytes and in CHO-IR cells (Chinese hamster ovary cells stably transfected with the insulin receptor)
Purification: Ni2+-colums
Application: molecular biology (the interaction between adaptor protein APS and SHIP2 provides to both proteins potential negative regulatory mechanisms to act on the insulin cascade)
Names used: SH2-containing inositol polyphosphate 5-phosphatase 2; SHIP2

Leung, W.H.; Bolland, S. The inositol 5-phosphatase SHIP-2 negatively regulates IgE-induced mast cell degranulation and cytokine production (2007), J. Immunol., 179, 95-102.
Organisms: Mus musculus
Variants: SHIP-2 gene is knockdown in bone marrow-derived mast cells (BMMCs) by using the lentiviral-based RNA interference technique. Elimination results in both increased mast cell degranulation and cytokine (IL-4 and IL-13) gene expression upon FcepsilonRI stimulation. Absence of SHIP-2 results in increased activation of the small GTPase Rac-1 and in enhanced microtubule polymerization upon FcepsilonRI engagement
Names used: inositol 5'-phosphatase SHIP-2; SH2-domain containing inositol 5'-phosphatase; SHIP2

Nishio, M.; Watanabe, K.; Sasaki, J.; Taya, C.; Takasuga, S.; Iizuka, R.; Balla, T.; Yamazaki, M.; Watanabe, H.; Itoh, R.; Kuroda, S.; Horie, Y.; Foerster, I.; Mak, T.W.; Yonekawa, H.; Penninger, J.M.; Kanaho, Y.; Suzuki, A.; Sasaki, T. Control of cell polarity and motility by the PtdIns(3,4,5)P3 phosphatase SHIP1 (2007), Nat. Cell Biol., 9, 36-44.
Organisms: Mus musculus
Variants: by genetic inactivation Src homology 2 (SH2) domain-containing inositol-5-phosphatase 1 (SHIP1) it is shown that it is a key regulator of neutrophil migration and that genetic inactivation of SHIP1 leads to severe defects in neutrophil polarization and motility
Names used: SHIP1; Src homology 2 (SH2) domain-containing inositol-5-phosphatase 1

Mani, M.; Lee, S.Y.; Lucast, L.; Cremona, O.; Di Paolo, G.; De Camilli, P.; Ryan, T.A. The dual phosphatase activity of synaptojanin1 is required for both efficient synaptic vesicle endocytosis and reavailability at nerve terminals (2007), Neuron, 56, 1004-1018.
Organisms: Homo sapiens
Substrates and products: D-myo-phosphatidylinositol 4,5-bisphosphate -> D-myo-phosphatidylinositol 4-phosphate + phosphate; enzyme possesses a dual phosphatase activity: 5-phosphatase activity excecuted by the inositol-5-phosphatase domain and a 3- and 4-phosphatase activity executed by the Sac1-like domain harboring a less selective phosphoinositide phosphatase activity
Metals and ions: Mg2+
Variants: C383S (mutant with an almost entirely eliminated 3-phosphatase and 4-phosphatase activity, but a maintained 5-phosphatase activity also fails to rescue the endocytic defects in synj1-/- neurons); D730A (mutant with a deficient 5-phosphatase activity fails to rescue the endocytic defects in synj1-/- neurons); cortical cultures are generated from 1-day-old Synj1 knockout and wild-type mice. Neurons are transfected with an synapto-pHluorin (spH) expression plasmid alone or cotransfected with spH and Flag- or HA-tagged human synaptojanin1 plasmid. Synaptojanin1 is required for normal vesicle endocytosis. Defects in both endocytosis and postendocytic vesicle reavailability can be fully restored upon reintroduction of synaptojanin1
pH optimum: 7.4 (assay at)
Temperature optimum: 37 °C (assay at)
Names used: synaptojanin1; synj1

Chen, X.; Lin, W.H.; Wang, Y.; Luan, S.; Xue, H.W. An inositol polyphosphate 5-phosphatase functions in PHOTOTROPIN1 signaling in Arabidopis by altering cytosolic Ca2+ (2008), Plant Cell, 20, 353-366.
Organisms: Arabidopsis thaliana
Protein: IP5P13 (Q9SYK4)
Substrates and products: 1D-myo-inositol 1,3,4,5-tetrakisphosphate + H2O -> 1D-myo-inositol 1,3,4-trisphosphate + phosphate; 1D-myo-inositol 1,4,5-trisphosphate + H2O -> 1D-myo-inositol 1,4-bisphosphate + phosphate
Metals and ions: Mg2+
Source tissue: expression of 5PTase13 is suppressed by blue light irradiation. Expression level of 5PTase13 is significantly enhanced in phototropin1 single or phototropin1 phototropin2 double mutants under blue light
Variants: disruption of the gene 5PTase13 results in shortened hypocotyls and expanded cotyledons. Suppression of 5PTase13 expression rescues the elongated hypocotyls in the phototropin1 or phototropin1 phototropin2 mutants. Further analysis shows that the blue light-induced elevation of cytosolic Ca2+ is inhibited in the phot1 mutant but enhanced in the 5pt13 mutant, suggesting that 5PTase13 antagonizes phototropin1-mediated effects on calcium signaling under blue light
pH optimum: 7.4 (assay at)
Temperature optimum: 37 °C (assay at)
Cloning: full-length 5PTase13-encoding sequence is N-terminally fused to a polyhistidinetag and a T7-tag and expressed in Escherichia coli cells
Names used: 5PTase13; inositol polyphosphate 5-phosphatase

Perera, R.M.; Zoncu, R.; Lucast, L.; De Camilli, P.; Toomre, D. Two synaptojanin 1 isoforms are recruited to clathrin-coated pits at different stages (2006), Proc. Natl. Acad. Sci. USA, 103, 19332-19337.
Organisms: Homo sapiens
Localisation: clathrin-coated vesicle (multicolor total internal reflection fluorescence microscopy (TIRFM) is used to visualize the spatial-temporal recruitment of SJ1, and its binding partner endophilin to clathrin-coated-pits. Differential temporal recruitment of the two major SJ1 splice variants to clathrin-coated-pits is observed. SJ1-145 is rapidly recruited as a burst, together with its binding partner endophilin, at a late stage of clathrin-coated-pit formation); clathrin-coated vesicle (multicolor total internal reflection fluorescence microscopy (TIRFM) is used to visualize the spatialtemporal recruitment of SJ1, and its binding partner endophilin to clathrin-coated-pits. Differential temporal recruitment of the two major SJ1 splice variants to clathrin-coated-pits is observed. SJ1-170 is present at all stages of CCP formation)
Source tissue: brain (ubiquitously expressed but predominant in brain); ubiquitously expressed
Molecular weight: 145000 Da; 170000 Da
Cloning: full-length SJ1-145 is cloned into the peGFP-C1 vector; full-length SJ1-170 is cloned into the peGFP-C1 vector
Application: molecular biology (results raise the possibility that dynamic phosphoinositide metabolism may occur throughout the lifetime of a clathrin-coated pit)
Names used: SJ1-145; SJ1-170; synaptojanin 1

Loovers, H.M.; Kortholt, A.; de Groote, H.; Whitty, L.; Nussbaum, R.L.; van Haastert, P.J. Regulation of phagocytosis in Dictyostelium by the inositol 5-phosphatase OCRL homolog Dd5P4 (2007), Traffic, 8, 618-628.
Organisms: Dictyostelium discoideum
Variants: D319A (inactive mutant bearing a mutation in 5-phosphatase catalytic domain. This mutant is not able to restore dd5p4-null cells); DELTARhoGAPDd5P4 (transfection of dd5p4-null cells with a truncated Dd5P4 lacking the C-terminal RhoGAP domain does not restore endocytic defects, suggesting that the C-terminal RhoGAP domain is essential); expression of the human homolog OCRL (oculocerebrorenal syndrome of Lowe) in Dictyostelium discoideum dd5p4-null cells shows that expression of OCRL largely restores phagocytosis, growth and developmental defects of dd5p4-null cells, indicating that human OCRL can functionally replace Dictyostelium Dd5P4
Names used: Dd5P4

Hung, C.S.; Lin, Y.L.; Wu, C.I.; Huang, C.J.; Ting, L.P. Suppression of hepatitis B viral gene expression by phosphoinositide 5-phosphatase SKIP (2009), Cell. Microbiol., 11, 37-50.
Organisms: Homo sapiens
Localisation: endoplasmic reticulum (SKIP localizes to the ER in HuH-7 cells); nucleus (in HuH-7 cells overexpressing SKIP and infected with hepatitis B virus (HBV), SKIP localizes to nucleus in addition to endoplasmic reticulum and suppresses HBV gene expression and replication. SKIP loses its nuclear localization and suppressive effect during replication of a core-negative HBV mutant)
Variants: D192A (to assess the role of catalytic activity of SKIP on its suppressive effect, a phosphatase-negative mutant D192A is generated: 5-phosphatase activity is not required for the suppressive effect); hepatitis B virus core protein interacts with SKIP, both in vivo and in vitro. The minimal sequence required for interaction is the amino acid region from 116 to 149 for the core protein and the SKIP carboxyl homology (SKICH) domain for SKIP. When hepatitis B virus replicates in HuH-7 cells, overexpressed SKIP localizes to nucleus in addition to endoplasmic reticulum and suppresses heptitis B virus gene expression and replication. SKIP loses its nuclear localization and suppressive effect during replication of a core-negative HBV mutant; in hepatitis B virus infected HuH-7 cells, HBV gene expression is enhanced significantly when endogenous SKIP expression is knocked down by a SKIP-specific siRNA; mutation analysis show that the suppression domain of SKIP localises to amino acids 199-226
Cloning: expressed in Escherichia coli as a GST-fusion protein and as a Flag-tagged fusion protein in human hepatoma HuH-7 cells
Application: molecular biology (SKIP is translocated from endoplasmic reticulum into nucleus through its interaction with hepatitis B virus core protein and suppresses HBV gene expression via a novel suppression domain)
Names used: Phosphoinositide 5-phosphatase; skeletal muscle and kidney enriched inositol phosphatase; SKIP

Weber, S.S.; Ragaz, C.; Hilbi, H. The inositol polyphosphate 5-phosphatase OCRL1 restricts intracellular growth of Legionella, localizes to the replicative vacuole and binds to the bacterial effector LpnE (2008), Cell. Microbiol., 11, 442-460.
Organisms: Dictyostelium discoideum, Homo sapiens, Mus musculus
Localisation: vacuole (Dd5P4 accumulates on Legionella-containing vacuoles in wild-type Legionella pneumophilia infected Dictyostelium discoideum) [Dictyostelium discoideum]; vacuole (in macrophages infected with Legionella pneumophila the localization of endogenous OCRL1 is identified on Legionella-containing vacuoles containing single or several bacteria) [Mus musculus]; vacuole (OCRL1 accumulates on Legionella-containing vacuoles in wild-type Legionella pneumophilia infected Dictyostelium discoideum) [Homo sapiens]
Source tissue: macrophage (murine RAW264.7 macrophages are used) [Mus musculus]
Variants: D319A (catalytically inactive mutant) [Dictyostelium discoideum]; DELTA1-465 (the production of mutant DELTA466-787 containing the catalytic 5-phosphatase domain in DDd5P4 suppresses the growth of wild-type Legionella pneumophila, while the production of DELTA1-465 lacking the catalytic 5-phosphatase domain in Dd5P4-deficient host cells does not affect intracellular growth of the bacteria, indicating that catalytic activity of Dd5P4 is required to attenuate intracellular replication of Legionella pneumophila) [Dictyostelium discoideum]; DELTA237-893 (the N-terminal domain of OCRL1 is localized throughout the host cytoplasm and it binds Legionella pneumophila LpnE, a Sel1-like repeat protein involved in Legionella-containing vacuoles formation, which localizes to Legionella-containing vacuoles and selectively binds PtdIns(3)P) [Homo sapiens]; ectopically expressed Dd5P4 localizes to Legionella-containing vacuoles in Dictyostelium discoideum via an N-terminal domain. Dd5P4 is catalytically active on Legionella-containing vacuoles. Legionella pneumophilia replication and Legionella-containing vacuoles (LCV) formation occurres more efficiently in Dictyostelium discoideum amoebae lacking the Dd5P4, implicated in retrograde endosome to Golgi trafficking. The phenotype is complemented by Dd5P4 but not the catalytically inactive 5-phosphatase [Dictyostelium discoideum]; ectopically expressed OCRL1 localizes to Legionella-containing vacuoles in Dictyostelium discoideum via an N-terminal domain [Homo sapiens]
Cloning: expressed in Dictyostelium discoideum [Homo sapiens]
Names used: Dd5P4 [Dictyostelium discoideum]; inositol polyphosphate 5-phosphatase [Mus musculus, Homo sapiens, Dictyostelium discoideum]; IP5P [Mus musculus, Homo sapiens, Dictyostelium discoideum]; OCRL1 [Mus musculus, Homo sapiens]